Toll Like Receptor 3 (TLR3) Cascade
Signed pathway graph from Reactome. Organism: Homo sapiens.
Genes (2): TICAM1, TLR3

Viral dsRNA bound to TLR3 is a complex of TLR3
Viral dsRNA:TLR3:TRIF complex is a complex of Viral dsRNA bound to TLR3, TICAM1